Pathway figure: miRNA–gene interaction network.Notes: miRNAs are shown in pink, genes from Gmagenta are shown in magenta and genes from Ggreen are shown in green
Paper: Identifying miRNA and gene modules of colon cancer associated with pathological stage by weighted gene co-expression network analysis. Xian-guo Zhou, et al. Onco Targets Ther. 2018;11:2815-2830. PMC5961473, F7
Automatic matches of the figure's words to Homo sapiens gene names (unchecked): ITGA11, COL5A3, COL11A1, PPP2R2B, THBS2, COL1A2, ATP1A2, ITGB3, PLAU, ATP2B4, PLN, TPM2, AGTR1, DMD, MYLK, TPM1, PPP1R12B, CTNNA3, SCN4B, WNT2, PGF

Caption: miRNA–gene interaction network.Notes: miRNAs are shown in pink, genes from Gmagenta are shown in magenta and genes from Ggreen are shown in green. The lines between miRNA and gene indicate that the linked miRNA and gene participating in the same pathway and have targeted relationship. The thick lines indicate that the miRNA–gene interactions have been experimentally validated.Abbreviations: miRNA, microRNA; ECM, extracellular matrix; ARVC, arrhythmogenic right ventricular cardiomyopathy.
